Tizanidine
KEGG compound C07452

[Properties]
* Formula: C9H8ClN5S
* Exact mass: 253.0189
* Mol weight: 253.7113

[Comment]
* Same as: D08611

[Cross-references]
* CAS: 51322-75-9
* PubChem: 9655
* ChEBI: 63629
* NIKKAJI: J11.180E
